Organism: Mus musculus
Source: PhosphoSitePlus regulatory sites

Modified sites with a known effect (2):
- S481 phosphorylation: GGSTEDLsSLDEGPC | function: molecular association, regulation; intracellular localization | process: cell cycle regulation; transcription, inhibited; signaling pathway regulation | protein binding: SUFU (induced) | note: Hedgehog (Hh) signaling reduced by phosphorylation | PMID 30578313
- S941 phosphorylation: GGSQVSQsPAKTPAA | function: protein degradation; intracellular localization; activity, inhibited | process: carcinogenesis, inhibited; cell growth, inhibited; apoptosis, induced; transcription, inhibited; signaling pathway regulation | note: SHH signaling | PMID 38307877

Protein: Gli1 (GLI-Kruppel family member GLI1)
Protein type: C2H2-type zinc finger protein; Oncoprotein; Transcription factor
UniProt: P47806
